Histidinemia
Source: PathBank, through Pathway Commons. Organism: Homo sapiens.
Genes (17): ALDH2, ALDH3A1, AMDHD1, AOC1, CARNMT1, CARNS1, CNDP1, CNDP2, FTCD, HAL, HARS1, HARS2, HDC, HNMT, MAOA, PRMT3, UROC1
Small molecules (26): 1-methyl-4-imidazoleacetic acid; 1-methylimidazole-4-acetaldehyde; 3-(4-oxo-4,5-dihydro-1H-imidazol-5-yl)propanoic acid; 5,6,7,8-tetrahydrofolic acid; 5-formimidoyltetrahydrofolic acid; ATP; L-glutamic acid; L-histidine; N(pros)-methyl-L-histidine; N(tele)-methyl-L-histidine; N(tele)-methylhistamine; N-formimidoyl-L-glutamic acid; S-adenosyl-L-homocysteine; S-adenosyl-L-methionine; adenosine 5'-monophosphate; ammonia; anserine; beta-alanine; carnosine; diphosphate(4-); histamine; hydrogen peroxide; imidazol-4-ylacetic acid; imidazole-4-acetaldehyde; trans-urocanic acid; water
Pathway Commons derived these pairs by rule from the database's reactions. Any PMIDs belong to those reactions, and may not test the pair.

Network:
AMDHD1 catalyses a step that precedes the step catalysed by FTCD [PMID 7901203, 10773664, 12815595, 15221005].
CARNMT1 catalyses a step that precedes the step catalysed by CNDP2.
CARNS1 catalyses a step that precedes the step catalysed by CNDP1.
CNDP1 catalyses a step that precedes the step catalysed by CARNS1, HARS1, HARS2, PRMT3; HAL [PMID 4026801, 8530107]; HDC [PMID 4026801, 14466899].
FTCD catalyses a step that precedes the step catalysed by HAL.
HAL catalyses a step that precedes the step catalysed by CARNS1, FTCD, HARS1, HARS2, HDC, PRMT3; UROC1 [PMID 8530107, 15221005, 15806399, 19304569].
HDC catalyses a step that precedes the step catalysed by HNMT [PMID 1425659, 7943261, 8145732, 11566133, 14466899, 18154359 and 1 more].
HNMT catalyses a step that precedes the step catalysed by MAOA.
MAOA catalyses a step that precedes the step catalysed by ALDH3A1 [PMID 2071588, 3753983, 4156831, 6422947, 8255365, 8920635 and 9 more]; FTCD, HAL.
UROC1 catalyses a step that precedes the step catalysed by AMDHD1 [PMID 15221005, 19304569]; HAL.
water is consumed under control of CNDP1.
S-adenosyl-L-methionine is consumed under control of CARNMT1, PRMT3; HNMT [PMID 7943261].
ATP is consumed under control of HARS1, HARS2.
Each of 5-formimidoyltetrahydrofolic acid, L-glutamic acid, 5,6,7,8-tetrahydrofolic acid, N-formimidoyl-L-glutamic acid is consumed under control of FTCD.
carnosine is consumed under control of CARNMT1; CNDP1 [PMID 4026801].
L-histidine is consumed under control of CARNS1, HARS1, HARS2, PRMT3; HAL [PMID 8530107]; HDC [PMID 14466899].
ammonia is consumed under control of HAL.
Each of beta-alanine, N(tele)-methyl-L-histidine is consumed under control of CARNS1.
histamine is consumed under control of AOC1 [PMID 12072962]; HNMT [PMID 7943261].
anserine is consumed under control of CNDP2.
3-(4-oxo-4,5-dihydro-1H-imidazol-5-yl)propanoic acid is consumed under control of AMDHD1 [PMID 15221005]; UROC1.
imidazole-4-acetaldehyde is consumed under control of ALDH2 [PMID 2071588].
1-methylimidazole-4-acetaldehyde is consumed under control of ALDH3A1 [PMID 10344773].
N(tele)-methylhistamine is consumed under control of MAOA.
trans-urocanic acid is consumed under control of HAL; UROC1 [PMID 15221005, 19304569].
water is used to produce L-histidine, beta-alanine.
S-adenosyl-L-methionine is used to produce S-adenosyl-L-homocysteine [PMID 1528988, 1594447, 1847521, 1965190, 2001229, 2403362 and 29 more]; N(pros)-methyl-L-histidine, N(tele)-methylhistamine, anserine.
ATP is used to produce adenosine 5'-monophosphate, diphosphate(4-).
Each of 5-formimidoyltetrahydrofolic acid, L-glutamic acid is used to produce 5,6,7,8-tetrahydrofolic acid, N-formimidoyl-L-glutamic acid.
carnosine is used to produce L-histidine, beta-alanine [PMID 4026801]; S-adenosyl-L-homocysteine, anserine.
L-histidine is used to produce carnosine [PMID 448355, 487087]; adenosine 5'-monophosphate [PMID 448355, 487087, 911815, 1874447, 1998498, 2176490 and 25 more]; N(pros)-methyl-L-histidine, S-adenosyl-L-homocysteine, ammonia, diphosphate(4-), histamine, trans-urocanic acid.
ammonia is used to produce L-histidine.
beta-alanine is used to produce carnosine [PMID 448355, 487087]; anserine.
histamine is used to produce N(tele)-methylhistamine, S-adenosyl-L-homocysteine, ammonia, hydrogen peroxide, imidazole-4-acetaldehyde.
anserine is used to produce N(tele)-methyl-L-histidine, beta-alanine.
Each of 5,6,7,8-tetrahydrofolic acid, N-formimidoyl-L-glutamic acid is used to produce 5-formimidoyltetrahydrofolic acid, L-glutamic acid.
3-(4-oxo-4,5-dihydro-1H-imidazol-5-yl)propanoic acid is used to produce N-formimidoyl-L-glutamic acid, trans-urocanic acid.
imidazole-4-acetaldehyde is used to produce imidazol-4-ylacetic acid.
1-methylimidazole-4-acetaldehyde is used to produce 1-methyl-4-imidazoleacetic acid [PMID 10344773].
N(tele)-methylhistamine is used to produce 1-methylimidazole-4-acetaldehyde, ammonia, hydrogen peroxide.
trans-urocanic acid is used to produce L-histidine; 3-(4-oxo-4,5-dihydro-1H-imidazol-5-yl)propanoic acid [PMID 15221005, 19304569].
N(tele)-methyl-L-histidine is used to produce anserine.
ALDH2 controls production of imidazol-4-ylacetic acid.
ALDH3A1 controls production of 1-methyl-4-imidazoleacetic acid [PMID 10344773].
AMDHD1 controls production of N-formimidoyl-L-glutamic acid.
AOC1 controls production of ammonia [PMID 19764817]; hydrogen peroxide [PMID 2051998, 3111885, 7040832, 8144586, 8920635, 9119395 and 11 more]; imidazole-4-acetaldehyde [PMID 8144586, 8920635, 9653080, 10344773, 15035803, 19764817].
CARNMT1 controls production of S-adenosyl-L-homocysteine, anserine.
CARNS1 controls production of anserine, carnosine.
CNDP1 controls production of L-histidine, beta-alanine [PMID 4026801].
CNDP2 controls production of N(tele)-methyl-L-histidine, beta-alanine.
FTCD controls production of 5-formimidoyltetrahydrofolic acid [PMID 7901203, 10773664, 12815595]; 5,6,7,8-tetrahydrofolic acid, L-glutamic acid, N-formimidoyl-L-glutamic acid.
HAL controls production of L-histidine, ammonia; trans-urocanic acid [PMID 15806399].
Each of HARS1, HARS2 controls production of adenosine 5'-monophosphate, diphosphate(4-).
HDC controls production of histamine.
HNMT controls production of S-adenosyl-L-homocysteine [PMID 7943261]; N(tele)-methylhistamine [PMID 1711890, 7943261, 11566133, 18154359].
MAOA controls production of ammonia [PMID 4398930, 6408492, 8211186, 8515683]; hydrogen peroxide [PMID 2764901, 3996536, 4156831, 4398930, 6408492, 8211186 and 12 more]; 1-methylimidazole-4-acetaldehyde.
PRMT3 controls production of N(pros)-methyl-L-histidine, S-adenosyl-L-homocysteine.
UROC1 controls production of 3-(4-oxo-4,5-dihydro-1H-imidazol-5-yl)propanoic acid [PMID 15221005, 19304569]; trans-urocanic acid.
water reacts with carnosine.
S-adenosyl-L-methionine reacts with L-histidine, carnosine, histamine.
ATP reacts with L-histidine.
5-formimidoyltetrahydrofolic acid reacts with L-glutamic acid.
L-histidine reacts with beta-alanine [PMID 448355, 487087].
ammonia reacts with trans-urocanic acid.
beta-alanine reacts with N(tele)-methyl-L-histidine.
5,6,7,8-tetrahydrofolic acid reacts with N-formimidoyl-L-glutamic acid.